hiv-1 nef: negative effector of fas and tnf
Signed pathway graph from BioCarta. Organism: Homo sapiens.

- HIV-1 NEF activates or gives rise to (+) TNF R/Caspase 2/TNF/FADD/TRADD/RIP/cIAP/TRAF1/TRAF2/ASK1/RAIDD; FAS/FADD/DAXX/ASK1/Caspase 8/Caspase 8/FAS L
- CASP3 activates or gives rise to (+) CASP3 0-0
- CASP6 activates or gives rise to (+) CASP6 0-0
- CASP7 activates or gives rise to (+) CASP7 0-0
- CFLAR inhibits (-) Caspase 8/Caspase 8/Caspase 8/Caspase 8
- Caspase 3/6 inactivated cell cycle/DNA repair proteins promotes (+) degradation (process)
- Caspase 3/6 inactivated kinases promotes (+) degradation (process)
- Caspase 3/6 inactivated signaling proteins promotes (+) degradation (process)
- Caspase 3/6 inactivated structural proteins promotes (+) degradation (process)
- DFFB promotes (+) degradation (process)
- FAS/FADD/DAXX/ASK1/Caspase 8/Caspase 8/FAS L is a complex of FAS/FADD/DAXX/Ask1/Caspase 8/Caspase 8, FASLG
- FAS/FADD/DAXX/ASK1/Caspase 8/Caspase 8/FAS L activates or gives rise to (+) BID; MAP2K7; Caspase 8/Caspase 8/Caspase 8/Caspase 8
- Caspase 8/Caspase 8/Caspase 8/Caspase 8 activates or gives rise to (+) CASP7 0-0; CASP3 0-0; CASP6 0-0
- BID activates or gives rise to (+) CYCS
- CYCS activates or gives rise to (+) APAF-1/Caspase 9
- I-kappa-B-alpha/RELA/p50/ubiquitin promotes (+) protein ubiquitination (process)
- ICAD/CAD promotes (+) degradation (process)
- NF-kappa-B activates transcription of (+) IAP
- IAP activates or gives rise to (+) CASP6 0-0; CASP7 0-0; CASP3 0-0; APAF-1/Caspase 9
- APAF-1/Caspase 9 activates or gives rise to (+) CASP7 0-0; CASP3 0-0; CASP6 0-0
- CASP6 0-0 promotes (+) degradation (process)
- CASP3 0-0 promotes (+) degradation (process)
- CASP7 0-0 promotes (+) degradation (process)
- NF-kappa-B/I-kappa-B-alpha promotes (+) protein ubiquitination (process)
- TNF/TNF R/SODD is a complex of TNF R/SODD, TNF
- TNF R/Caspase 2/TNF/FADD/TRADD/RIP/cIAP/TRAF1/TRAF2/ASK1/RAIDD is a complex of CRADD, MAP3K5, TRAF2, TRAF1, BIRC3, RIPK1, TRADD, FADD, TNF/TNF R/SODD, CASP2
- TNF R/Caspase 2/TNF/FADD/TRADD/RIP/cIAP/TRAF1/TRAF2/ASK1/RAIDD activates or gives rise to (+) MAP2K7; MAP3K14
- MAP3K14 activates or gives rise to (+) CHUK
- CHUK promotes (+) protein ubiquitination (process)
- MAP2K7 activates or gives rise to (+) MAPK8
- MAPK8 activates or gives rise to (+) BCL2
- BAG4 is released or formed from CRADD, MAP3K5, TRAF2, TRAF1, BIRC3, RIPK1, TRADD, FADD, TNF/TNF R/SODD, CASP2

Genes (28): BAG4, BCL2, BID, BIRC3, CAD, CASP2, CASP3, CASP6, CASP7, CFLAR, CHUK, CRADD, CYCS, DAXX, DFFB, FADD, FAS, FASLG, MAP2K7, MAP3K14, MAP3K5, MAPK8, RELA, RIPK1, TNF, TRADD, TRAF1, TRAF2